“瓜蒌-甘草”药对化学成分（）-靶点蛋白（）-信号通路（）网络Chemical components ()-target protein ()-signal pathway () network of "Trichosanthis fructus-Glycyrrhizae radix et rhizoma" drug pair
含瓜蒌方剂的组方规律及核心药对“瓜蒌-甘草”的作用机制：基于网络药理学和分子对接技术. , et al. Nan Fang Yi Ke Da Xue Xue Bao. 2021 Feb 20;41(2):173-183. PMC7905242, F4

Candidate Homo sapiens genes, from OCR of the figure and alias matching: LDLR, F2, IL2, PLAT, F3, ELANE, THRB, TSL, SHBG, ABCG2, BTK, RARA, CYP2C19
